Text mining of the figure suggests these Homo sapiens genes: TRADD, FADD, SERPINB9, TAM

Caption: Shown is a diagrammatic representation of postulated mechanisms that may be underlying the observed estrogen-mediated regulation of an immunosuppressive TIME in the liver. The ER/E2 signaling pathway can promote metastatic expansion in the liver by inducing TNFR2 transcription. In turn, TNFR2 may rescue immune cells from TNFR1-mediated death signals triggered by the TNF-α-rich microenvironment of LM and/or initiate signal transduction, leading to transcriptional activation of immunosuppressive gene products. This favors MDSC survival and suppressive activity, and reduces CD8+T-cell-mediated antitumor responses. ER signaling (possibly in conjunction with, or independently of TNFR2) also regulates transcription of immunosuppressive proteins in the liver to enhance immune evasion. Tamoxifen treatment blocks the ER/E2 axis and reduces immune tolerance to improve tumor cell clearance (dashed lines indicate postulated molecular pathways).
Paper: Sexual dimorphism and the role of estrogen in the immune microenvironment of liver metastases. Simon Milette, et al. Nat Commun. 2019;10:5745. PMC6917725, F10
Pathway figure: Sexual dimorphism and the role of estrogen in the immune microenvironment of liver metastases
